MNXR199416: NADPH dehydrogenase (quinone)

Reaction: NADP(+) (MNXM5) + a menaquinol (MNXM736185) = a menaquinone (MNXM732747) + NADPH (MNXM738702)
Not balanced or not checked.
Compounds:
- NADP(+) (MNXM5; chebi:58349), C21H25N7O17P3, charge -3, SMILES NC(=O)C1=CC=C[N+]([C@@H]2O[C@H](COP(=O)([O-])OP(=O)([O-])OC[C@H]3O[C@@H](N4C=NC5=C4N=CN=C5N)[C@H](OP(=O)([O-])[O-])[C@@H]3O)[C@@H](O)[C@H]2O)=C1
- a menaquinol (MNXM736185; metacycM:Menaquinols), C16H17O2*, charge 0, SMILES [*]C/C(C)=C/CC1=C(C)C(O)=C2C=CC=CC2=C1O
- a menaquinone (MNXM732747; metacycM:Menaquinones), C16H15O2*, charge 0, SMILES [*]C/C(C)=C/CC1=C(C)C(=O)C2=CC=CC=C2C1=O
- NADPH (MNXM738702; chebi:57783), C21H26N7O17P3, charge -4, SMILES NC(=O)C1=CN([C@@H]2O[C@H](COP(=O)([O-])OP(=O)([O-])OC[C@H]3O[C@@H](N4C=NC5=C4N=CN=C5N)[C@H](OP(=O)([O-])[O-])[C@@H]3O)[C@@H](O)[C@H]2O)C=CC1
EC numbers: 1.6.5.10 (NADPH dehydrogenase (quinone))

The same reaction in each source database:
- MetaCyc RXN-22595: a menaquinone + NADPH + H+ => a menaquinol + NADP+
